Pathway: L-tryptophan biosynthesis
Organism: Leptothrix cholodnii (strain ATCC 51168 / LMG 8142 / SP-6) (Leptothrix discophora (strain SP-6))

Class: Amino-acid biosynthesis

Sub-pathway: L-tryptophan from chorismate
Step 2 of 5: Anthranilate phosphoribosyltransferase, gene trpD (Lcho_3877), UniProt B1Y7I3, EC 2.4.2.18
  N-(5-phospho-beta-D-ribosyl)anthranilate + diphosphate = 5-phospho-alpha-D-ribose 1-diphosphate + anthranilate [RHEA:11768]
  Cofactors: Mg(2+)
  Evidence for the pathway: by sequence model
Step 3 of 5: N-(5'-phosphoribosyl)anthranilate isomerase, gene trpF (Lcho_1681), UniProt B1XY47, EC 5.3.1.24
  N-(5-phospho-beta-D-ribosyl)anthranilate = 1-(2-carboxyphenylamino)-1-deoxy-D-ribulose 5-phosphate [RHEA:21540]
  Evidence for the pathway: by sequence model
Step 4 of 5: Indole-3-glycerol phosphate synthase, gene trpC (Lcho_3876), UniProt B1Y7I2, EC 4.1.1.48
  1-(2-carboxyphenylamino)-1-deoxy-D-ribulose 5-phosphate + H(+) = (1S,2R)-1-C-(indol-3-yl)glycerol 3-phosphate + CO2 + H2O [RHEA:23476]
  Evidence for the pathway: by sequence model
Step 5 of 5: Tryptophan synthase alpha chain, gene trpA (Lcho_1683), UniProt B1XY49, EC 4.2.1.20
  (1S,2R)-1-C-(indol-3-yl)glycerol 3-phosphate + L-serine = D-glyceraldehyde 3-phosphate + L-tryptophan + H2O [RHEA:10532]
  Function: The alpha subunit is responsible for the aldol cleavage of indoleglycerol phosphate to indole and glyceraldehyde 3-phosphate.
  Evidence for the pathway: by sequence model
Step 5 of 5: Tryptophan synthase beta chain, gene trpB (Lcho_1682), UniProt B1XY48, EC 4.2.1.20
  (1S,2R)-1-C-(indol-3-yl)glycerol 3-phosphate + L-serine = D-glyceraldehyde 3-phosphate + L-tryptophan + H2O [RHEA:10532]
  Cofactors: pyridoxal 5'-phosphate
  Evidence for the pathway: by sequence model
